# NrdR regulon

Organism: Blastopirellula marina DSM 3645
Source: RegPrecise 3
Regulator type: Transcription factor
Regulation mode: repressor
Size: 2 genes in 2 operons
Method: comparative genomics reconstruction; positions are relative to the first gene's start codon

Regulated operons:
- nrdA. Sites: CCACGATATATTGGGC at -374 (score 4.5); CCACAGTATCTTGTGC at -298 (score 4.8); GCACAATATGCTGTGG at -266 (score 4.7). Genes: nrdA (DSM3645_25172): Ribonucleotide reductase of class Ia (aerobic), alpha subunit (EC 1.17.4.1).
- nrdJ. Sites: GCACCATATATTGTGT at -60 (score 5); GCACCATATATTGACA at -28 (score 3.5). Genes: nrdJ (DSM3645_08982): Ribonucleotide reductase of class II (coenzyme B12-dependent) (EC 1.17.4.1).

Biological process: Deoxyribonucleotide biosynthesis
Effector: Deoxyribonucleotides
Regulator family: NrdR
Regulator locus tag: DSM3645_30006
Regulog: NrdR - Planctomycetes
